# Mutation-inactivated RB1 to cell cycle G1/S
KEGG network element N00075, Homo sapiens
Type: Variant

Definition
RB1* // E2F

Steps
Step 1: RB1* has lost its interaction with E2F (E2F1, E2F2, E2F3).

Variants
- 5925v2 (RB1*)  RB1 mutation

Genes
- RB1; RB transcriptional corepressor 1 (GeneID 5925)
- E2F1; E2F transcription factor 1 (GeneID 1869)
- E2F2; E2F transcription factor 2 (GeneID 1870)
- E2F3; E2F transcription factor 3 (GeneID 1871)

Network maps
- Bladder cancer (nt06265)
- Small cell lung cancer (nt06267)
- Cell cycle (cancer) (nt06230)

Pathways
- Bladder cancer (hsa05219)
- Small cell lung cancer (hsa05222)

Diseases
- Bladder cancer (H00022)
- Small cell lung cancer (H00013)

References
- Mitra AP et al. Molecular pathways in invasive bladder cancer: new insights into mechanisms, progression, and target identification. J Clin Oncol 24:5552-64 (2006) doi:10.1200/JCO.2006.08.2073
- Osada H and Takahashi T. Genetic alterations of multiple tumor suppressors and oncogenes in the carcinogenesis and progression of lung cancer. Oncogene 21:7421-34 (2002) doi:10.1038/sj.onc.1205802
